MFSD4B (Homo sapiens): relations recorded in HumanCyc
The pairs below are inferred automatically from reactions and complexes. Any citations are for those, not for the pair itself.

MFSD4B catalyses a step that follows the step catalysed by ATP1A1 [PMID 1415574, 2430951, 2477373, 2559024, 2838329, 8798450 and 14 more]; ATP1A2 [PMID 1415574, 2430951, 2477373, 2559024, 2838329, 8798450 and 14 more]; ATP1A3 [PMID 1415574, 2430951, 2477373, 2559024, 2838329, 8798450 and 14 more]; ATP1A4 [PMID 1415574, 2430951, 2477373, 2559024, 2838329, 8798450 and 14 more]; ATP1B1 [PMID 1415574, 2430951, 2477373, 2559024, 2838329, 8798450 and 14 more]; ATP1B2 [PMID 1415574, 2430951, 2477373, 2559024, 2838329, 8798450 and 14 more]; ATP1B3 [PMID 1415574, 2430951, 2477373, 2559024, 2838329, 8798450 and 14 more]; FXYD2 [PMID 1415574, 2430951, 2477373, 2559024, 2838329, 8798450 and 14 more]; NKAIN1; NKAIN2; NKAIN3; NKAIN4; SLC24A2; SLC24A3; SLC24A4; SLC24A5; SLC8A1; SLC8A2.
MFSD4B catalyses a step that precedes the step catalysed by ATP1A1 [PMID 1415574, 2430951, 2477373, 2559024, 2838329, 8798450 and 14 more]; ATP1A2 [PMID 1415574, 2430951, 2477373, 2559024, 2838329, 8798450 and 14 more]; ATP1A3 [PMID 1415574, 2430951, 2477373, 2559024, 2838329, 8798450 and 14 more]; ATP1A4 [PMID 1415574, 2430951, 2477373, 2559024, 2838329, 8798450 and 14 more]; ATP1B1 [PMID 1415574, 2430951, 2477373, 2559024, 2838329, 8798450 and 14 more]; ATP1B2 [PMID 1415574, 2430951, 2477373, 2559024, 2838329, 8798450 and 14 more]; ATP1B3 [PMID 1415574, 2430951, 2477373, 2559024, 2838329, 8798450 and 14 more]; FXYD2 [PMID 1415574, 2430951, 2477373, 2559024, 2838329, 8798450 and 14 more]; NKAIN1; NKAIN2; NKAIN3; NKAIN4; SLC24A2; SLC24A3; SLC24A4; SLC24A5 [PMID 1415574, 11133510, 12590146, 12885248, 14614622, 15607332 and 4 more]; SLC8A1; SLC8A2.
MFSD4B controls transport of the chemical D-glucose; sodium(1+) [PMID 1415574, 11133510, 12590146, 12885248, 14614622, 15607332 and 1 more].